EC 4.2.3.41: elisabethatriene synthase (BRENDA)
Reaction: geranylgeranyl diphosphate = elisabethatriene + diphosphate
Class: Lyases > Carbon-oxygen lyases > Acting on phosphates
Synonyms: elisabethatriene cyclase

Protein:
- Antillogorgia elisabethae [Kohl 2004, Brueck 2006]

Natural substrates and products:
- geranylgeranyl diphosphate -> elisabethatriene + diphosphate; Antillogorgia elisabethae [Brueck 2006]

Substrates and products:
- farnesyl diphosphate -> gamma-humulene + beta-ylangene + alpha-patchoulene + diphosphate (formation of 28% gamma-humulene, 43% beta-ylangene, 17% alpha-patchoulene and two minor products); Antillogorgia elisabethae [Brueck 2006]
- geranyl diphosphate -> ? + diphosphate (formation of eleven terpene reaction products); Antillogorgia elisabethae [Brueck 2006]
- geranylgeranyl diphosphate -> elisabethatriene + diphosphate; Antillogorgia elisabethae [Kohl 2004]

Metals and ions:
- Mg2+ (the enzyme can not catalyze the cyclization reaction in the absence of Mg2+, saturating concentration is 1.5 mM, Km-value: 0.78 mM. At a concentration of 2 mM, Mg2+ supports the cyclization reaction most efficiently. When substituting Mn2+ for Mg2+, approximately one-third of the elisabethatriene synthase activity is observed); Antillogorgia elisabethae [Kohl 2004]
- Mn2+ (at a concentration of 2 mM, Mg2+ supports the cyclization reaction most efficiently. When substituting Mn2+ for Mg2+, approximately one-third of the elisabethatriene synthase activity is observed); Antillogorgia elisabethae [Kohl 2004]

Inhibitors (-):
- no inhibition by 0.05 mM N-ethylmaleimide; Antillogorgia elisabethae [Kohl 2004]
- diethyl diphosphate; Antillogorgia elisabethae [Kohl 2004]
- oxo(phenyl)acetaldehyde; Antillogorgia elisabethae [Kohl 2004]

IC50:
- 4.5 mM for oxo(phenyl)acetaldehyde (29°C); Antillogorgia elisabethae [Kohl 2004]
- 4.9 mM for diethyl diphosphate (29°C); Antillogorgia elisabethae [Kohl 2004]

KM:
- 0.0023 mM for geranylgeranyl diphosphate (pH 7.1, 29°C); Antillogorgia elisabethae [Brueck 2006]
- 0.0035 mM for farnesyl diphosphate (pH 7.1, 29°C); Antillogorgia elisabethae [Brueck 2006]
- 0.007 mM for geranylgeranyl diphosphate (29°C); Antillogorgia elisabethae [Kohl 2004]
- 0.0285 mM for geranyl diphosphate (pH 7.1, 29°C); Antillogorgia elisabethae [Brueck 2006]

kcat:
- 1300 s-1 for geranyl diphosphate (pH 7.1, 29°C); Antillogorgia elisabethae [Brueck 2006]
- 3400 s-1 for farnesyl diphosphate (pH 7.1, 29°C); Antillogorgia elisabethae [Brueck 2006]
- 41000 s-1 for geranylgeranyl diphosphate (pH 7.1, 29°C); Antillogorgia elisabethae [Brueck 2006]

Subunits:
- monomer (1 * 47000, SDS-PAGE); Antillogorgia elisabethae [Kohl 2004]

Molecular weight:
- 47000 Da (gel filtration); Antillogorgia elisabethae [Kohl 2004]

pH optimum:
- 7.1 (assay at); Antillogorgia elisabethae [Brueck 2006]
- 7.1 (highest activity in phosphate buffer); Antillogorgia elisabethae [Kohl 2004]

Temperature optimum:
- 29 °C (assay at); Antillogorgia elisabethae [Brueck 2006]

pI:
- 5.1 (isoelectric focusing, pH-range 5-8); Antillogorgia elisabethae [Kohl 2004]

Purification:
- partial; Antillogorgia elisabethae [Kohl 2004]

References:
[Kohl 2004] Kohl, A.C.; Kerr, R.G. Identification and characterization of the pseudopterosin diterpene cyclase, elisabethatriene synthase, from the marine gorgonian, Pseudopterogorgia elisabethae (2004), Arch. Biochem. Biophys., 424, 97-104.
[Brueck 2006] Brueck, T.B.; Kerr, R.G. Purification and kinetic properties of elisabethatriene synthase from the coral Pseudopterogorgia elisabethae (2006), Comp. Biochem. Physiol. B, 143, 269-278.